Organism: Flavobacterium johnsoniae (strain ATCC 17061 / DSM 2064 / JCM 8514 / BCRC 14874 / CCUG 350202 / NBRC 14942 / NCIMB 11054 / UW101) (Cytophaga johnsonae)

Sub-pathway: oxaloacetate from (S)-malate (quinone route)
Step 1 of 1: Probable malate:quinone oxidoreductase, gene mqo (Fjoh_2529), UniProt A5FGX2, EC 1.1.5.4
  (S)-malate + a quinone = a quinol + oxaloacetate [RHEA:46012]
  Cofactors: FAD
  Evidence for the pathway: by sequence model

Sub-pathway: succinate from succinyl-CoA (ligase route)
Step 1 of 1: Succinate--CoA ligase [ADP-forming] subunit beta, gene sucC (Fjoh_2162), UniProt A5FHX8, EC 6.2.1.5
  succinyl-CoA + ADP + phosphate => succinate + ATP + CoA [RHEA:17661]
  succinyl-CoA + GDP + phosphate => GTP + succinate + CoA [RHEA:22120]
  Cofactors: Mg(2+)
  Function: Succinyl-CoA synthetase functions in the citric acid cycle (TCA), coupling the hydrolysis of succinyl-CoA to the synthesis of either ATP or GTP and thus represents the only step of substrate-level phosphorylation in the TCA. The beta subunit provides nucleotide specificity of the enzyme and binds the substrate succinate, while the binding sites for coenzyme A and phosphate are found in the alpha subunit.
  Evidence for the pathway: by sequence model

Pathway: tricarboxylic acid cycle (carbohydrate metabolism) in Flavobacterium johnsoniae (strain ATCC 17061 / DSM 2064 / JCM 8514 / BCRC 14874 / CCUG 350202 / NBRC 14942 / NCIMB 11054 / UW101) (Cytophaga johnsonae).
